3-Oxopentanoate (cpd01508) in ModelSEED biochemistry

formula C5H7O3, charge -1, mass 115.0; SMILES CCC(=O)CC(=O)[O-]; InChIKey FHSUFDYFOHSYHI-UHFFFAOYSA-M

Synonyms: 3-Oxopentanoic acid; 3-ketopentanoate; 3-oxovalerate

KEGG C02233; MetaCyc CPD-7705; ChEBI 20177

Formed in:
- 2 H2O + ATP + CO2 + MEK <=> 2 Phosphate + AMP + 3 H+ + 3-Oxopentanoate (rxn48101)
- 3 H2O + 2 ATP + H2CO3 + MEK => 4 Phosphate + 2 AMP + 4 H+ + 3-Oxopentanoate (rxn55831)